Exchange in Lactococcus lactis subsp. cremoris MG1363 (part 1 of 2)
Subsystem of iNF517, a genome-scale metabolic model of Lactococcus lactis subsp. cremoris MG1363. It holds 371 reactions and 337 genes.

reaction | equation | compartment | EC | gene rule | PMID
ACMANApts: N-acetyl-D-mannosamine transport via PTS | N-Acetyl-D-mannosamine [extracellular space] + Phosphoenolpyruvate [cytosol] => N-Acetyl-D-mannosamine 6-phosphate [cytosol] + Pyruvate [cytosol] | several | - | - | -
ACHBS: 2-aceto-2-hydroxybutanoate synthase | 2-Oxobutanoate + H+ + Pyruvate => (S)-2-Aceto-2-hydroxybutanoate + CO2 | cytosol | 2.2.1.6 | LLMG_RS06630 | -
KARA2: Ketol-acid reductoisomerase (2-Acetolactate) | (S)-2-Aceto-2-hydroxybutanoate + H+ + NADPH <=> (R)-2,3-Dihydroxy-3-methylpentanoate + NADP+ | cytosol | 1.1.1.86 | LLMG_RS06475 | -
DHAD2: Dihydroxy-acid dehydratase (2,3-dihydroxy-3-methylpentanoate) | (R)-2,3-Dihydroxy-3-methylpentanoate => (S)-3-Methyl-2-oxopentanoate + H2O | cytosol | 4.2.1.9 | LLMG_RS06490 | -
araphe2: Aromatic amino acid aminotransferase phenylalanine | (S)-3-Methyl-2-oxopentanoate + L-Phenylalanine <=> L-Isoleucine + Phenylpyruvate | cytosol | - | LLMG_RS00370 | -
ILETRS_1: Isoleucyl tRNA synthetase | ATP + L-Isoleucine + TRNA(Ile) => AMP + H+ + L-Isoleucyl-tRNA(Ile) + Diphosphate | cytosol | - | ileS | -
PROTS_LLA: Protein synthesis LLA for lactis v1 | 0.086 L-Alanyl-tRNA(Ala) + 0.041 L-Arginyl-tRNA(Arg) + 0.059 L-Asparaginyl-tRNA(Asn) + 0.031 L-Aspartyl-tRNA(Asp) + 0.306 ATP + 0.034 L-Cysteinyl-tRNA(Cys) + 0.064 L-Glutaminyl-tRNA(Gln) + 0.036 L-Glutamyl-tRNA(Glu) + 0.092 Glycyl-tRNA(Gly) + 2 GTP + 2.306 H2O + 0.015 L-Histidyl-tRNA(His) + 0.061 L-Isoleucyl-tRNA(Ile) + 0.087 L-Leucyl-tRNA(Leu) + 0.072 L-Lysine-tRNA (Lys) + 0.025 L-Methionyl-tRNA (Met) + 0.038 L-Phenylalanyl-tRNA(Phe) + 0.035 L-Prolyl-tRNA(Pro) + 0.051 L-Seryl-tRNA(Ser) + 0.056 L-Threonyl-tRNA(Thr) + 0.017 L-Tryptophanyl-tRNA(Trp) + 0.027 L-Tyrosyl-tRNA(Tyr) + 0.072 L-Valyl-tRNA(Val) => 0.001 Protein for biomass Lactis specific v1 + 0.306 ADP + 2 GDP + 2.306 H+ + 2.306 Phosphate + 0.086 TRNA(Ala) + 0.041 TRNA(Arg) + 0.059 TRNA Asn C10H17O10PR2 + 0.031 TRNA(Asp) + 0.034 TRNA(Cys) + 0.064 TRNA(Gln) + 0.036 TRNA (Glu) + 0.092 TRNA(Gly) + 0.015 TRNA(His) + 0.061 TRNA(Ile) + 0.087 TRNA(Leu) + 0.072 TRNA(Lys) + 0.025 TRNA(Met) + 0.038 TRNA(Phe) + 0.035 TRNA(Pro) + 0.051 TRNA(Ser) + 0.056 TRNA(Thr) + 0.017 TRNA(Trp) + 0.027 TRNA(Tyr) + 0.072 TRNA(Val) | cytosol | - | - | - Closed in the default model.
ALATRS_1: Alanyl tRNA synthetase | L-Alanine + ATP + TRNA(Ala) => L-Alanyl-tRNA(Ala) + AMP + H+ + Diphosphate | cytosol | - | alaS | -
PROTS_LLA_v2: Protein synthesis LLA for lactis v2 | 0.087 L-Alanyl-tRNA(Ala) + 0.042 L-Arginyl-tRNA(Arg) + 0.047 L-Asparaginyl-tRNA(Asn) + 0.047 L-Aspartyl-tRNA(Asp) + 0.306 ATP + 0.049 L-Cysteinyl-tRNA(Cys) + 0.055 L-Glutaminyl-tRNA(Gln) + 0.055 L-Glutamyl-tRNA(Glu) + 0.01 Glycyl-tRNA(Gly) + 2 GTP + 2.306 H2O + 0.018 L-Histidyl-tRNA(His) + 0.058 L-Isoleucyl-tRNA(Ile) + 0.088 L-Leucyl-tRNA(Leu) + 0.056 L-Lysine-tRNA (Lys) + 0.02 L-Methionyl-tRNA (Met) + 0.04 L-Phenylalanyl-tRNA(Phe) + 0.043 L-Prolyl-tRNA(Pro) + 0.059 L-Seryl-tRNA(Ser) + 0.066 L-Threonyl-tRNA(Thr) + 0.008 L-Tryptophanyl-tRNA(Trp) + 0.03 L-Tyrosyl-tRNA(Tyr) + 0.073 L-Valyl-tRNA(Val) => 0.001 Protein for biomass Lactis specific v1 + 0.306 ADP + 2 GDP + 2.306 H+ + 2.306 Phosphate + 0.087 TRNA(Ala) + 0.042 TRNA(Arg) + 0.047 TRNA Asn C10H17O10PR2 + 0.047 TRNA(Asp) + 0.049 TRNA(Cys) + 0.055 TRNA(Gln) + 0.055 TRNA (Glu) + 0.01 TRNA(Gly) + 0.018 TRNA(His) + 0.058 TRNA(Ile) + 0.088 TRNA(Leu) + 0.056 TRNA(Lys) + 0.02 TRNA(Met) + 0.04 TRNA(Phe) + 0.043 TRNA(Pro) + 0.059 TRNA(Ser) + 0.066 TRNA(Thr) + 0.008 TRNA(Trp) + 0.03 TRNA(Tyr) + 0.073 TRNA(Val) | cytosol | - | - | - Closed in the default model.
ASNTRS_1: Asparaginyl tRNA synthetase | L-Asparagine + ATP + TRNA Asn C10H17O10PR2 => AMP + L-Asparaginyl-tRNA(Asn) + H+ + Diphosphate | cytosol | 6.1.1.22 | asnC | -
PROTS_LLA_v3: Protein synthesis LLA for lactis v3 | 0.087 L-Alanyl-tRNA(Ala) + 0.042 L-Arginyl-tRNA(Arg) + 0.047 L-Asparaginyl-tRNA(Asn) + 0.047 L-Aspartyl-tRNA(Asp) + 0.306 ATP + 0.049 L-Cysteinyl-tRNA(Cys) + 0.055 L-Glutaminyl-tRNA(Gln) + 0.055 L-Glutamyl-tRNA(Glu) + 0.059 Glycyl-tRNA(Gly) + 2 GTP + 2.307 H2O + 0.018 L-Histidyl-tRNA(His) + 0.058 L-Isoleucyl-tRNA(Ile) + 0.088 L-Leucyl-tRNA(Leu) + 0.056 L-Lysine-tRNA (Lys) + 0.02 L-Methionyl-tRNA (Met) + 0.04 L-Phenylalanyl-tRNA(Phe) + 0.043 L-Prolyl-tRNA(Pro) + 0.059 L-Seryl-tRNA(Ser) + 0.066 L-Threonyl-tRNA(Thr) + 0.008 L-Tryptophanyl-tRNA(Trp) + 0.03 L-Tyrosyl-tRNA(Tyr) + 0.073 L-Valyl-tRNA(Val) => 0.001 Protein for biomass lactis specific v3 + 0.306 ADP + 2 GDP + 2.306 H+ + 2.306 Phosphate + 0.087 TRNA(Ala) + 0.042 TRNA(Arg) + 0.047 TRNA Asn C10H17O10PR2 + 0.047 TRNA(Asp) + 0.049 TRNA(Cys) + 0.055 TRNA(Gln) + 0.055 TRNA (Glu) + 0.059 TRNA(Gly) + 0.018 TRNA(His) + 0.058 TRNA(Ile) + 0.088 TRNA(Leu) + 0.056 TRNA(Lys) + 0.02 TRNA(Met) + 0.04 TRNA(Phe) + 0.043 TRNA(Pro) + 0.059 TRNA(Ser) + 0.066 TRNA(Thr) + 0.008 TRNA(Trp) + 0.03 TRNA(Tyr) + 0.073 TRNA(Val) | cytosol | - | - | -
CYSTRS_1: Cysteinyl tRNA synthetase | ATP + L-Cysteine + TRNA(Cys) => AMP + L-Cysteinyl-tRNA(Cys) + H+ + Diphosphate | cytosol | - | LLMG_RS10195 | -
GLUTRS2: Glutamyl tRNAgln synthetase | ATP + L-Glutamate + TRNA(Gln) => AMP + Glutamine tRNA charged with glutamate + H+ + Diphosphate | cytosol | - | LLMG_RS11690 | -
GLNTRS2: Glutaminyl tRNA synthetase | ATP + Glutamine tRNA charged with glutamate + Ammonium => AMP + L-Glutaminyl-tRNA(Gln) + H+ + Diphosphate | cytosol | - | gatA and LLMG_RS00940 and LLMG_RS00930 | -
GLUTRS_2: Glutamyl tRNA synthetase | ATP + L-Glutamate + TRNA (Glu) => AMP + L-Glutamyl-tRNA(Glu) + H+ + Diphosphate | cytosol | - | LLMG_RS11690 | -
GLYTRS_1: Glycyl tRNA synthetase | ATP + Glycine + TRNA(Gly) => AMP + Glycyl-tRNA(Gly) + H+ + Diphosphate | cytosol | - | LLMG_RS07450 and glyQ | -
HISTRS_1: Histidyl tRNA synthetase | ATP + L-Histidine + TRNA(His) => AMP + H+ + L-Histidyl-tRNA(His) + Diphosphate | cytosol | - | LLMG_RS11125 or LLMG_RS06580 | -
LYSTRS_1: Lysyl tRNA synthetase | ATP + L-Lysine + TRNA(Lys) => AMP + H+ + L-Lysine-tRNA (Lys) + Diphosphate | cytosol | - | LLMG_RS01995 | -
LPGS_LLA: Lysylphosphatidyl glycerol synthetase | L-Lysine-tRNA (Lys) + 0.01 Phospatidylglycerol Lactis specific => 0.01 1 lysyl phosphatidyl glycerol lactis specific + TRNA(Lys) | cytosol | - | - | -
METTRS_1: Methionyl tRNA synthetase | ATP + L-Methionine + TRNA(Met) => AMP + H+ + L-Methionyl-tRNA (Met) + Diphosphate | cytosol | - | LLMG_RS08860 | -
PHETRS_1: Phenylalanyl tRNA synthetase | ATP + L-Phenylalanine + TRNA(Phe) => AMP + H+ + L-Phenylalanyl-tRNA(Phe) + Diphosphate | cytosol | - | LLMG_RS11025 and pheS | -
PROTRS_1: Prolyl tRNA synthetase | ATP + L-Proline + TRNA(Pro) => AMP + H+ + Diphosphate + L-Prolyl-tRNA(Pro) | cytosol | - | LLMG_RS12095 | -
SERTRS_1: Seryl tRNA synthetase | ATP + L-Serine + TRNA(Ser) => AMP + H+ + Diphosphate + L-Seryl-tRNA(Ser) | cytosol | - | LLMG_RS03735 | -
aratry2: Aromatic amino acid aminotransferase tryptophan | (S)-3-Methyl-2-oxopentanoate + L-Tryptophan <=> L-Isoleucine + Indolepyruvate | cytosol | - | LLMG_RS00370 | -
aratyr2: Aromatic amino acid aminotransferase tyrosine | (S)-3-Methyl-2-oxopentanoate + L-Tyrosine <=> 3-(4-Hydroxyphenyl)pyruvate + L-Isoleucine | cytosol | - | LLMG_RS00370 | -
aratyr1: Aromatic amino acid aminotransferase tyrosine | 4-Methyl-2-oxopentanoate + L-Tyrosine <=> 3-(4-Hydroxyphenyl)pyruvate + L-Leucine | cytosol | - | LLMG_RS00370 | -
aratyr3: Aromatic amino acid aminotransferase tyrosine | Phenylpyruvate + L-Tyrosine <=> 3-(4-Hydroxyphenyl)pyruvate + L-Phenylalanine | cytosol | - | LLMG_RS00370 | -
aratyr4: Aromatic amino acid aminotransferase tyrosine | Indolepyruvate + L-Tyrosine <=> 3-(4-Hydroxyphenyl)pyruvate + L-Tryptophan | cytosol | - | LLMG_RS00370 | -
TRPTA: Tryptophan transaminase | 2-Oxoglutarate + L-Tryptophan <=> L-Glutamate + Indolepyruvate | cytosol | 2.6.1.27 | LLMG_RS00370 | -
ACOTA: Acetylornithine transaminase | N2-Acetyl-L-ornithine + 2-Oxoglutarate <=> N-Acetyl-L-glutamate 5-semialdehyde + L-Glutamate | cytosol | 2.6.1.11 | argD | -
AGPR: N-acetyl-g-glutamyl-phosphate reductase | N-Acetyl-L-glutamate 5-semialdehyde + NADP+ + Phosphate <=> N-Acetyl-L-glutamyl 5-phosphate + H+ + NADPH | cytosol | 1.2.1.38 | LLMG_RS08835 | -
GLNS: Glutamine synthetase | ATP + L-Glutamate + Ammonium => ADP + L-Glutamine + H+ + Phosphate | cytosol | 6.3.1.2 | LLMG_RS12480 | -
ASNS1: Asparagine synthase (glutamine-hydrolysing) | L-Aspartate + ATP + L-Glutamine + H2O => AMP + L-Asparagine + L-Glutamate + H+ + Diphosphate | cytosol | 6.3.5.4 | LLMG_RS01910 or LLMG_RS12590 | -
ASNN: L-asparaginase | L-Asparagine + H2O => L-Aspartate + Ammonium | cytosol | 3.5.1.38, 3.5.5.4, 3.5.1.1 | LLMG_RS09135 | -
ADSS: Adenylosuccinate synthase | L-Aspartate + GTP + IMP => N6-(1,2-Dicarboxyethyl)-AMP + GDP + 2 H+ + Phosphate | cytosol | 6.3.4.4 | LLMG_RS11055 | -
ADSL1r: Adenylsuccinate lyase | N6-(1,2-Dicarboxyethyl)-AMP => AMP + Fumarate | cytosol | 4.3.2.2 | LLMG_RS04040 | -
ARGSL: Argininosuccinate lyase | N(omega)-(L-Arginino)succinate <=> L-Arginine + Fumarate | cytosol | 4.3.2.1 | LLMG_RS00755 | -
ARGDI_1: Arginine deiminase | L-Arginine + H2O => L-Citrulline + H+ + Ammonia | cytosol | - | LLMG_RS11595 | -
ARGSS: Argininosuccinate synthase | L-Aspartate + ATP + L-Citrulline => AMP + N(omega)-(L-Arginino)succinate + H+ + Diphosphate | cytosol | 6.3.4.5 | LLMG_RS00750 | -
ARGORNt3: Arginineornithine antiporter | L-Arginine [extracellular space] + L Ornithine [cytosol] <=> L-Arginine [cytosol] + L Ornithine [extracellular space] | several | - | LLMG_RS11565 or LLMG_RS11585 | -
FRDx: Fumarate reductase NADH | Fumarate + H+ + NADH <=> NAD+ + Succinate | cytosol | - | LLMG_RS07275 | -
SUCD1: Succinate dehydrogenase | FAD + Succinate <=> FADH2 + Fumarate | cytosol | 1.3.5.1 | LLMG_RS01985 | -
ASPCT: Aspartate carbamoyltransferase | L-Aspartate + Carbamoyl phosphate => N-Carbamoyl-L-aspartate + H+ + Phosphate | cytosol | 2.1.3.2 | LLMG_RS04560 | -
DHORTS: Dihydroorotase | (S)-Dihydroorotate + H2O <=> N-Carbamoyl-L-aspartate + H+ | cytosol | 3.5.2.3 | LLMG_RS07600 | -
ASPK: Aspartate kinase | L-Aspartate + ATP <=> 4-Phospho-L-aspartate + ADP | cytosol | 2.7.2.4 | LLMG_RS09120 | -
ASAD: Aspartate-semialdehyde dehydrogenase | L-Aspartate 4-semialdehyde + NADP+ + Phosphate <=> 4-Phospho-L-aspartate + H+ + NADPH | cytosol | 1.2.1.11 | LLMG_RS04455 | -
ASPR: Aspartate racemase | D-Aspartate <=> L-Aspartate | cytosol | 5.1.1.13 | LLMG_RS12580 | -
PRASCSi: Phosphoribosylaminoimidazolesuccinocarboxamide synthase | 5-amino-1-(5-phospho-D-ribosyl)imidazole-4-carboxylate + L-Aspartate + ATP <=> (S)-2-[5-Amino-1-(5-phospho-D-ribosyl)imidazole-4-carboxamido]succinate + ADP + H+ + Phosphate | cytosol | 6.3.2.6 | LLMG_RS04950 | -
ADSL2r: Adenylosuccinate lyase | (S)-2-[5-Amino-1-(5-phospho-D-ribosyl)imidazole-4-carboxamido]succinate => 5-Amino-1-(5-Phospho-D-ribosyl)imidazole-4-carboxamide + Fumarate | cytosol | 4.3.2.2 | LLMG_RS04040 | -
GLUR: Glutamate racemase | D-Glutamate <=> L-Glutamate | cytosol | 5.1.1.3 | LLMG_RS06010 | -
HSTPTr: Histidinol phosphate transaminase | L-Glutamate + 3-(Imidazol-4-yl)-2-oxopropyl phosphate => 2-Oxoglutarate + H+ + L-Histidinol phosphate | cytosol | 2.6.1.9 | LLMG_RS06585 | -
2S6HCCi: 2 succinyl 6 hydroxy 2 4 cyclohexadiene 1 carboxylate synthase | 2-Oxoglutarate + H+ + Isochorismate <=> 2-Succinyl-6-hydroxy-2,4-cyclohexadiene-1-carboxylate + CO2 + Pyruvate | cytosol | 4.1.1.71, 4.2.99.20, 2.5.1.64, 2.2.1.9, 4.1.3.- | LLMG_RS09160 | -
SUCBZS: O-succinylbenzoate-CoA synthase | 2-Succinyl-6-hydroxy-2,4-cyclohexadiene-1-carboxylate => H2O + O-Succinylbenzoate | cytosol | 4.2.1.113 | LLMG_RS09180 | -
SUCBZL: O-succinylbenzoate-CoA ligase | ATP + CoA + O-Succinylbenzoate => AMP + Diphosphate + O-Succinylbenzoyl-CoA | cytosol | 6.2.1.26 | LLMG_RS09175 | -
NPHS: Naphthoate synthase | O-Succinylbenzoyl-CoA => CoA + 1,4-Dihydroxy-2-naphthoate | cytosol | 4.1.3.36 | LLMG_RS09170 | -
DHNAOT_1: 1 4 dihydroxy 2 naphthoate octaprenyltransferase | 1,4-Dihydroxy-2-naphthoate + NAD+ + All-trans-Octaprenyl diphosphate => 2-Demethylmenaquinone 8 + CO2 + NADH + Diphosphate | cytosol | - | LLMG_RS01040 | -
ACLS: Acetolactate synthase | H+ + 2 Pyruvate => (S)-2-Acetolactate + CO2 | cytosol | 2.2.1.6 | (LLMG_RS06480 or LLMG_RS06485 or LLMG_RS06470) or LLMG_RS06630 | -
ACLDC: Acetolactate decarboxylase | (S)-2-Acetolactate + H+ => R Acetoin + CO2 | cytosol | 4.1.1.5 | LLMG_RS07390 or LLMG_RS06465 | -
ACTD: Acetoin dehydrogenase | R Acetoin + NAD+ <=> Diacetyl + H+ + NADH | cytosol | 1.1.1.303 | LLMG_RS08260 | -
KARA1: Ketol-acid reductoisomerase (2,3-dihydroxy-3-methylbutanoate) | (R)-2,3-Dihydroxy-3-methylbutanoate + NADP+ <=> (S)-2-Acetolactate + H+ + NADPH | cytosol | 1.1.1.86, 1.1.1.383 | LLMG_RS06475 | -
CARORSr: N5 carboxyethyl ornithine synthase | H+ + NADPH + L Ornithine + Pyruvate <=> N5 L 1 carboxyethyl L ornithine + H2O + NADP+ | cytosol | - | LLMG_RS06255 | -
DHDPS: Dihydrodipicolinate synthase | L-Aspartate 4-semialdehyde + Pyruvate => 2,3-Dihydrodipicolinate + 2 H2O + H+ | cytosol | - | LLMG_RS04470 | -
DHDPRy: Dihydrodipicolinate reductase (NADPH) | 2,3-Dihydrodipicolinate + H+ + NADPH => NADP+ + 2,3,4,5-Tetrahydrodipicolinate | cytosol | 1.3.1.26 | LLMG_RS04795 | -
APATi: Tetrahydrodipicolinate acetyltransferase | Acetyl-CoA + H2O + 2,3,4,5-Tetrahydrodipicolinate <=> N Acetyl L 2 amino 6 oxopimelate + CoA | cytosol | 2.3.1.-, 2.3.1.89 | LLMG_RS01520 | -
THDPS: Tetrahydrodipicolinate succinylase | H2O + Succinyl-CoA + 2,3,4,5-Tetrahydrodipicolinate => CoA + N-Succinyl-2-L-amino-6-oxoheptanedioate | cytosol | 2.3.1.117 | LLMG_RS01520 | -
POR: Pyruvate synthase | CoA + Ferredoxin (oxidized form 4:2) + Pyruvate <=> Acetyl-CoA + CO2 + Ferredoxin (reduced form 4:2) + H+ | cytosol | - | LLMG_RS02275 | -
ACOATA: Acetyl-CoA ACP transacylase | Acyl carrier protein + Acetyl-CoA <=> Acetyl-ACP + CoA | cytosol | 2.3.1.180, 2.3.1.85, 2.3.1.86, 2.3.1.179, 2.3.1.-, 2.3.1.38, 2.3.1.41 | LLMG_RS08965 | -
ACACT1r: Acetyl-CoA C-acetyltransferase | 2 Acetyl-CoA <=> Acetoacetyl-CoA + CoA | cytosol | 2.3.1.9 | LLMG_RS04745 | -
HMGCOAS: Hydroxymethylglutaryl CoA synthase | CoA + H+ + Hydroxymethylglutaryl CoA <=> Acetoacetyl-CoA + Acetyl-CoA + H2O | cytosol | 2.3.3.10 | LLMG_RS04740 | -
CS: Citrate synthase | Acetyl-CoA + H2O + Oxaloacetate => Citrate + CoA + H+ | cytosol | 2.3.3.16, 2.3.3.1, 2.3.3.3 | LLMG_RS03315 | -
ACONT: Aconitate hydratase | Citrate => Isocitrate | cytosol | 4.2.1.3 | LLMG_RS03320 | - Closed in the default model.
ICDHyr: Isocitrate dehydrogenase (NADP) | Isocitrate + NADP+ => 2-Oxoglutarate + CO2 + NADPH | cytosol | 1.1.1.42 | LLMG_RS03325 | - Closed in the default model.
GLUSy: Glutamate synthase (NADPH) | 2-Oxoglutarate + L-Glutamine + H+ + NADPH => 2 L-Glutamate + NADP+ | cytosol | 1.4.1.13 | LLMG_RS05990 and LLMG_RS05995 | -
PHETA1_copy2: Phenylalanine transaminase | 2-Oxoglutarate + L-Phenylalanine <=> L-Glutamate + Phenylpyruvate | cytosol | 2.6.1.57, 2.6.1.5, 2.6.1.9, 2.6.1.1 | LLMG_RS06585 | -
OHPBAT: O-Phospho-4-hydroxy-L-threonine:2-oxoglutarate aminotransferase | L-Glutamate + 2-Oxo-3-hydroxy-4-phosphobutanoate <=> 2-Oxoglutarate + O-Phospho-4-hydroxy-L-threonine | cytosol | 2.6.1.52 | LLMG_RS02940 | -
ORNTAC_1: Ornithine transacetylase | N2-Acetyl-L-ornithine + L-Glutamate <=> N-Acetyl-L-glutamate + L Ornithine | cytosol | 2.3.1.35 | LLMG_RS08830 | -
ACGK: Acetylglutamate kinase | N-Acetyl-L-glutamate + ATP => N-Acetyl-L-glutamyl 5-phosphate + ADP | cytosol | 2.7.2.8 | LLMG_RS08820 | -
ORNCD_1: Ornithine cyclodeaminase | L Ornithine => H+ + Ammonia + L-Proline | cytosol | - | LLMG_RS05835 | -
araphe1: Aromatic amino acid aminotransferase phenylalanine | 4-Methyl-2-oxopentanoate + L-Phenylalanine <=> L-Leucine + Phenylpyruvate | cytosol | - | LLMG_RS00370 | -
aratry1: Aromatic amino acid aminotransferase tryptophan | 4-Methyl-2-oxopentanoate + L-Tryptophan <=> Indolepyruvate + L-Leucine | cytosol | - | LLMG_RS00370 | -
araphe3: Aromatic amino acid aminotransferase phenylalanine | Indolepyruvate + L-Phenylalanine <=> Phenylpyruvate + L-Tryptophan | cytosol | - | LLMG_RS00370 | -
CITt3: Citrate transport out via proton antiport | Citrate [cytosol] + H+ [extracellular space] => Citrate [extracellular space] + H+ [cytosol] | several | - | - | - Closed in the default model.
G1PACT: Glucosamine-1-phosphate N-acetyltransferase | Acetyl-CoA + D-Glucosamine 1-phosphate => N-Acetyl-D-glucosamine 1-phosphate + CoA + H+ | cytosol | 2.3.1.4, 2.3.1.157 | glmU | -
UAGDP: UDP-N-acetylglucosamine diphosphorylase | N-Acetyl-D-glucosamine 1-phosphate + H+ + UTP => Diphosphate + UDP-N-acetyl-D-glucosamine | cytosol | 2.7.7.23 | glmU | -
ACGAMT: UDP-N-acetylglucosamine:undecaprenylphosphate N-acetylglucosamine -1-phosphate transferase | UDP-N-acetyl-D-glucosamine + Undecaprenyl phosphate => UMP + Undecaprenyl diphospho N-acetyl-glucosamine | cytosol | - | LLMG_RS09905 | -
CPSS_LLA: CPS synthase complex LLA specific | DTDP 6 deoxy L mannose + 4 H2O + 2 UDPglucose + UDPgalactose <=> Polysaccharide units Lactis specific + DTDP + 5 H+ + 2 UDP + UMP | cytosol | - | - | -
DTMPK: DTMP kinase | ATP + DTMP <=> ADP + DTDP | cytosol | 2.7.4.13, 2.7.4.12, 2.7.4.9 | LLMG_RS02125 | -
UMPK: UMP kinase | ATP + UMP => ADP + UDP | cytosol | 2.7.4.4, 2.7.4.22, 2.7.4.14 | pyrH | -
UAGPT1: UDP N acetylglucosamine N acetylmuramyl pentapeptide pyrophosphoryl undecaprenol N acetylglucosamine transferase | Undecaprenyl-diphospho-N-acetylmuramoyl-L-alanyl-D-glutamyl-L-lysyl-D-alanyl-D-alanine + UDP-N-acetyl-D-glucosamine => H+ + Undecaprenyl-diphospho-N-acetylmuramoyl-(N-acetylglucosamine)-L-alanyl-D-glutamyl-L-lysyl-D-alanyl-D-alanine + UDP | cytosol | 2.4.1.227 | LLMG_RS04660 | -
PGGT2: Peptidoglycan glycosyltransferase | Undecaprenyl-diphospho-N-acetylmuramoyl-(N-acetylglucosamine)-L-alanyl-D-glutamyl-L-lysyl-D-alanyl-D-alanine => Peptidoglycan + Undecaprenyl diphosphate | cytosol | - | (LLMG_RS02600 and LLMG_RS11990 and LLMG_RS08445) or (LLMG_RS02600 and LLMG_RS11990 and LLMG_RS01845) | -
UAGCVT: UDP-N-acetylglucosamine 1-carboxyvinyltransferase | Phosphoenolpyruvate + UDP-N-acetyl-D-glucosamine => Phosphate + UDP-N-acetyl-3-O-(1-carboxyvinyl)-D-glucosamine | cytosol | 2.5.1.7 | LLMG_RS02630 or LLMG_RS01685 | -
UAPGR: UDP-N-acetylenolpyruvoylglucosamine reductase | H+ + NADPH + UDP-N-acetyl-3-O-(1-carboxyvinyl)-D-glucosamine => NADP+ + UDP-N-acetylmuramate | cytosol | 1.3.1.98 | murB | -
UAMAS: UDP-N-acetylmuramoyl-L-alanine synthetase | L-Alanine + ATP + UDP-N-acetylmuramate => ADP + H+ + Phosphate + UDP-N-acetylmuramoyl-L-alanine | cytosol | 6.3.2.8 | LLMG_RS11610 | -
UAMAGS: UDP-N-acetylmuramoyl-L-alanyl-D-glutamate synthetase | ATP + D-Glutamate + UDP-N-acetylmuramoyl-L-alanine => ADP + H+ + Phosphate + UDP-N-acetylmuramoyl-L-alanyl-D-glutamate | cytosol | 6.3.2.9 | murD | -
UAAGDS: UDP-N-acetylmuramoyl-L-alanyl-D-glutamyl-meso-2,6-diaminopimelate synthetase | Meso-2,6-Diaminoheptanedioate + ATP + UDP-N-acetylmuramoyl-L-alanyl-D-glutamate => ADP + H+ + Phosphate + UDP-N-acetylmuramoyl-L-alanyl-D-gamma-glutamyl-meso-2,6-diaminopimelate | cytosol | 6.3.2.13 | LLMG_RS09965 | -
kaasIII: Beta ketoacyl ACP synthase III | Acetyl-CoA + H+ + Malonyl acyl carrier protein => Acetoacetyl acyl carrier protein + CO2 + CoA | cytosol | - | - | -
HBUR1: 3R 3 Hydroxybutanoyl acyl carrier proteinNADP oxidoreductase | Acetoacetyl acyl carrier protein + H+ + NADPH => 3R 3 Hydroxybutanoyl acyl carrier protein + NADP+ | cytosol | - | LLMG_RS08950 | -
HBUHL1: 3R 3 Hydroxybutanoyl acyl carrier protein hydro lyase | 3R 3 Hydroxybutanoyl acyl carrier protein => But 2 enoyl acyl carrier protein + H2O | cytosol | - | LLMG_RS02815 or LLMG_RS08935 | -
BTMAT1: Butyryl acyl carrier proteinmalonyl CoA C acyltransferase | But 2 enoyl acyl carrier protein + H+ + NADH => Butyryl acyl carrier protein + NAD+ | cytosol | - | LLMG_RS02820 | -
MCMAT2: Butyryl acyl carrier proteinmalonyl acyl carrier proteinC acyltransferase decarboxylating | Butyryl acyl carrier protein + H+ + Malonyl acyl carrier protein => 3 Oxohexanoyl acyl carrier protein + Acyl carrier Protein + CO2 | cytosol | - | LLMG_RS08945 | -
HHYR2: 3R 3 Hydroxyhexanoyl acyl carrier proteinNADP oxidoreductase | 3 Oxohexanoyl acyl carrier protein + H+ + NADPH => 3 Hydroxyhexanoyl acp + NADP+ | cytosol | - | LLMG_RS08950 | -
HHYHL2: 3R 3 Hydroxybutanoyl acyl carrier protein hydro lyase | 3 Hydroxyhexanoyl acp => Trans Hex 2 enoyl acp + H2O | cytosol | - | LLMG_RS02815 or LLMG_RS08935 | -
HEMAT2: Hexanoyl acyl carrier proteinmalonyl CoA C acyltransferase | Trans Hex 2 enoyl acp + H+ + NADH => Hexanoyl acyl carrier protein + NAD+ | cytosol | - | LLMG_RS02820 | -
MCMAT3: Hexanoyl acyl carrier proteinmalonyl acyl carrier protein C acyltransferase | H+ + Hexanoyl acyl carrier protein + Malonyl acyl carrier protein => 3 Oxooctanoyl acyl carrier protein + Acyl carrier Protein + CO2 | cytosol | - | LLMG_RS08945 | -
HOCR3: 3R 3 Hydroxyoctanoyl acyl carrier proteinNADP oxidoreductase | 3 Oxooctanoyl acyl carrier protein + H+ + NADPH => 3 Hydroxyoctanoyl acyl carrier protein + NADP+ | cytosol | - | LLMG_RS08950 | -
HOCHL3: 3R 3 Hydroxybutanoyl acyl carrier protein hydro lyase | 3 Hydroxyoctanoyl acyl carrier protein => Trans Oct 2 enoyl acp + H2O | cytosol | - | LLMG_RS02815 or LLMG_RS08935 | -
OCMAT3: Octanoyl acyl carrier proteinmalonyl CoA C acyltransferase | Trans Oct 2 enoyl acp + H+ + NADH => NAD+ + Octanoyl acyl carrier protein | cytosol | - | LLMG_RS02820 | -
MCMAT4: Octanoyl acyl carrier proteinmalonyl acyl carrier protein C acyltransferase decarboxylating | H+ + Malonyl acyl carrier protein + Octanoyl acyl carrier protein => 3 Oxodecanoyl acyl carrier protein + Acyl carrier Protein + CO2 | cytosol | - | LLMG_RS08945 | -
HDER4: 3R 3 Hydroxydecanoyl acyl carrier proteinNADP oxidoreductase | 3 Oxodecanoyl acyl carrier protein + H+ + NADPH => 3R 3 Hydroxydecanoyl acyl carrier protein + NADP+ | cytosol | - | LLMG_RS08950 | -
HDEHL4: 3R 3 Hydroxybutanoyl acyl carrier protein hydro lyase | 3R 3 Hydroxydecanoyl acyl carrier protein => Trans Dec 2 enoyl acyl carrier protein + H2O | cytosol | - | LLMG_RS02815 or LLMG_RS08935 | -
DEMAT4: Decanoyl acyl carrier proteinmalonyl CoA C acyltransferase | Trans Dec 2 enoyl acyl carrier protein + H+ + NADH => Decanoyl acyl carrier protein + NAD+ | cytosol | - | LLMG_RS02820 | -
MCMAT5: Decanoyl acyl carrier proteinmalonyl acyl carrier protein C acyltransferase | Decanoyl acyl carrier protein + H+ + Malonyl acyl carrier protein => 3 Oxododecanoyl acyl carrier protein + Acyl carrier Protein + CO2 | cytosol | - | LLMG_RS08945 | -
HDDR5: 3R 3 Hydroxydodecanoyl acyl carrier proteinNADP oxidoreductase | 3 Oxododecanoyl acyl carrier protein + H+ + NADPH => 3 Hydroxydodecanoyl acyl carrier protein + NADP+ | cytosol | - | LLMG_RS08950 | -
HDDHL5: 3R 3 Hydroxybutanoyl acyl carrier protein hydro lyase | 3 Hydroxydodecanoyl acyl carrier protein => Trans Dodec 2 enoyl acyl carrier protein + H2O | cytosol | - | LLMG_RS02815 or LLMG_RS08935 | -
DDMAT5: Dodecanoyl acyl carrier protein malonyl CoA C acyltransferase | Trans Dodec 2 enoyl acyl carrier protein + H+ + NADH => Dodecanoyl acyl carrier protein + NAD+ | cytosol | - | LLMG_RS02820 | -
MCMAT6: Dodecanoyl acyl carrier proteinmalonyl acyl carrier protein C acyltransferase | Dodecanoyl acyl carrier protein + H+ + Malonyl acyl carrier protein => 3 Oxotetradecanoyl acyl carrier protein + Acyl carrier Protein + CO2 | cytosol | - | LLMG_RS08945 | -
HTDR6: 3R 3 Hydroxytetradecanoyl acyl carrier proteinNADP oxidoreductase | 3 Oxotetradecanoyl acyl carrier protein + H+ + NADPH => 3R 3 Hydroxytetradecanoyl acyl carrier protein + NADP+ | cytosol | - | LLMG_RS08950 | -
HTDHL6: 3R 3 Hydroxypalmitoyl acyl carrier protein hydro lyase | 3R 3 Hydroxytetradecanoyl acyl carrier protein => Trans Tetradec 2 enoyl acyl carrier protein + H2O | cytosol | - | LLMG_RS02815 or LLMG_RS08935 | -
FABM: Fatty acid enoyl isomerase FabM reaction | Trans Tetradec 2 enoyl acyl carrier protein <=> Cis Tetradec 2 enoyl acyl carrier protein | cytosol | - | - | -
AGAT_LLA: 1 Acyl glycerol 3 phosphate acyltransferase lactis specific specific | 0.03 Cis Hexadec 2 enoyl acyl carrier protein + 0.44 Cis Octadec 2 enoyl acyl carrier protein + 0.005 Cis Tetradec 2 enoyl acyl carrier protein + 0.01 1 Acyl sn glycerol 3 phosphate lactis specific + 0.13 Cyclopropanoyl octadecanoyl acyl carrier protein + 0.295 Hexadecanoyl acyl carrier protein + 0.01 Octadecanoyl acyl carrier protein + 0.09 Tetradecanoyl acyl carrier protein => Acyl carrier Protein + 0.01 Phosphatidic acid Lactis specific | cytosol | - | LLMG_RS00635 | -
MACPMT: Malonyl CoAacyl carrier protein S malonyltransferase | Acyl carrier Protein + Malonyl CoA => CoA + Malonyl acyl carrier protein | cytosol | - | LLMG_RS08955 | -
MCMAT7: Tetradecanoyl acyl carrier proteinmalonyl acyl carrier protein C acyltransferase | H+ + Malonyl acyl carrier protein + Tetradecanoyl acyl carrier protein => 3 Oxohexadecanoyl acp + Acyl carrier Protein + CO2 | cytosol | - | LLMG_RS08945 | -
HHDR7: 3R 3 Hydroxypalmitoyl acyl carrier proteinNADP oxidoreductase | 3 Oxohexadecanoyl acp + H+ + NADPH => 3R 3 Hydroxypalmitoyl acyl carrier protein + NADP+ | cytosol | - | LLMG_RS08950 | -
HHDHL7: 3R 3 Hydroxypalmitoyl acyl carrier protein hydro lyase | 3R 3 Hydroxypalmitoyl acyl carrier protein => Trans Hexadec 2 enoyl acyl carrier protein + H2O | cytosol | - | LLMG_RS08935 or LLMG_RS02815 | -
HDMAT7: Hexadecanoyl acyl carrier proteinmalonyl CoA C acyltransferase | Trans Hexadec 2 enoyl acyl carrier protein + H+ + NADH => Hexadecanoyl acyl carrier protein + NAD+ | cytosol | - | LLMG_RS02820 | -
GAT1_LLA: Glycerol 3 phosphate acyltransferase Lactis specific | 0.03 Cis Hexadec 2 enoyl acyl carrier protein + 0.44 Cis Octadec 2 enoyl acyl carrier protein + 0.005 Cis Tetradec 2 enoyl acyl carrier protein + 0.13 Cyclopropanoyl octadecanoyl acyl carrier protein + Glycerol 3-phosphate + 0.295 Hexadecanoyl acyl carrier protein + 0.01 Octadecanoyl acyl carrier protein + 0.09 Tetradecanoyl acyl carrier protein => Acyl carrier Protein + 0.01 1 Acyl sn glycerol 3 phosphate lactis specific | cytosol | - | - | -
MCMAT8: Hexadecanoyl acyl carrier proteinmalonyl acyl carrier protein C acyltransferase | H+ + Hexadecanoyl acyl carrier protein + Malonyl acyl carrier protein => 3 Oxooctadecanoyl acp + Acyl carrier Protein + CO2 | cytosol | - | LLMG_RS08945 | -
HODR8: 3R 3 Hydroxyoctadecanoyl acyl carrier proteinNADP oxidoreductase | 3 Oxooctadecanoyl acp + H+ + NADPH => 3R 3 Hydroxyoctadecanoyl acyl carrier protein + NADP+ | cytosol | - | LLMG_RS08950 | -
HODHL8: 3R 3 Hydroxyoctadecanoyl acyl carrier protein hydro lyase | 3R 3 Hydroxyoctadecanoyl acyl carrier protein => Trans Octadec 2 enoyl acyl carrier protein + H2O | cytosol | - | LLMG_RS08935 or LLMG_RS02815 | -
OCDMAT8: Octadecanoyl acyl carrier proteinmalonyl CoA C acyltransferase | Trans Octadec 2 enoyl acyl carrier protein + H+ + NADH => NAD+ + Octadecanoyl acyl carrier protein | cytosol | - | LLMG_RS02820 | -
FABM2: Fatty acid enoyl isomerase FabM reaction 181 | Trans Octadec 2 enoyl acyl carrier protein <=> Cis Octadec 2 enoyl acyl carrier protein | cytosol | - | - | -
CFAS180: Cyclopropane fatty acid synthase n180 | Cis Octadec 2 enoyl acyl carrier protein + S-Adenosyl-L-methionine => S-Adenosyl-L-homocysteine + Cyclopropanoyl octadecanoyl acyl carrier protein + H+ | cytosol | - | LLMG_RS10800 | -
FABM1: Fatty acid enoyl isomerase FabM reaction | Trans Hexadec 2 enoyl acyl carrier protein <=> Cis Hexadec 2 enoyl acyl carrier protein | cytosol | - | - | -
DASYN_LLA: CDP Diacylglycerol synthetase Lactis specific | CTP + H+ + 0.01 Phosphatidic acid Lactis specific <=> 0.01 CDPdiacylglycerol lactis specific + Diphosphate | cytosol | - | LLMG_RS12105 | -
PGSA_LLA: Phosphatidylglycerol synthase lactis specific | 0.01 CDPdiacylglycerol lactis specific + Glycerol 3-phosphate <=> CMP + H+ + 0.01 Phosphatidylglycerophosphate lactis specific | cytosol | - | LLMG_RS11155 | -
PGPP_LLA: Phosphatidylglycerol phosphate phosphatase Lactis specific | H2O + 0.01 Phosphatidylglycerophosphate lactis specific => 0.01 Phospatidylglycerol Lactis specific + Phosphate | cytosol | - | - | -
CLPNS_LLA: Cardiolipin Synthase lactis specific | 0.02 Phospatidylglycerol Lactis specific <=> 0.01 Cardiolipin lactis specific + Glycerol | cytosol | - | LLMG_RS07830 | -
ALCD19: Alcohol dehydrogenase (glycerol) | D-Glyceraldehyde + H+ + NADH <=> Glycerol + NAD+ | cytosol | 1.1.1.72, 1.1.1.21 | LLMG_RS04865 | -
GLYK: Glycerol kinase | ATP + Glycerol => ADP + Glycerol 3-phosphate + H+ | cytosol | 2.7.1.30 | LLMG_RS05335 or glpK | -
G3PCT: Glycerol-3-phosphate cytidylyltransferase | CTP + Glycerol 3-phosphate + H+ => CDPglycerol + Diphosphate | cytosol | 2.7.7.39 | LLMG_RS08085 | -
CGPT: CDP glycerol glycerophosphotransferase | CDPglycerol + Undecaprenyl diphospho N acetylglucosamine N acetylmannosamine => CMP + H+ + Undecaprenyl diphospho N acetylglucosamine N acetylmannosamine glycerolphosphate | cytosol | - | LLMG_RS08075 | -
CRPT_25: CDP ribitol phosphoribitoltransferase 25 units with ribitol P | 25 CDPribitol + Undecaprenyl diphospho N acetylglucosamine N acetylmannosamine glycerolphosphate => 25 CMP + 25 H+ + Undecaprenyl teichoic acid with ribitol | cytosol | - | LLMG_RS08070 and (LLMG_RS08165 and LLMG_RS08170) | -
G3PD1ir: Glycerol 3 phosphate dehydrogenase  NAD | Dihydroxyacetone phosphate + H+ + NADH <=> Glycerol 3-phosphate + NAD+ | cytosol | 1.1.1.8, 1.1.1.94 | LLMG_RS05655 | -
G3PD2: Glycerol-3-phosphate dehydrogenase (NADP) | Glycerol 3-phosphate + NADP+ <=> Dihydroxyacetone phosphate + H+ + NADPH | cytosol | 1.1.1.94 | LLMG_RS05655 | -
ALKP: Alkaline phosphatase | Dihydroxyacetone phosphate + H2O => Dihydroxyacetone + Phosphate | cytosol | 3.1.3.2, 3.1.3.1 | LLMG_RS09290 | -
G3PD: Glycerol-3-phosphate dehydrogenase (FAD) | FAD + Glycerol 3-phosphate <=> Dihydroxyacetone phosphate + FADH2 | cytosol | 1.1.99.5, 1.1.5.3 | LLMG_RS05575 | -
G3PD4: Glycerol 3 phosphate dehydrogenase  menaquinone 7 | Glycerol 3-phosphate + Menaquinone 7 => Dihydroxyacetone phosphate + Menaquinol 7 | cytosol | - | LLMG_RS05575 | - Closed in the default model.
CYTB_B2: Menaquinol oxidase  71 protons | 2 H+ [cytosol] + Menaquinol 7 [cytosol] + 0.5 O2 [cytosol] => H2O [cytosol] + 2 H+ [extracellular space] + Menaquinone 7 [cytosol] | several | - | (LLMG_RS09330 and LLMG_RS09335) and LLMG_RS09325 and LLMG_RS09320 | - Closed in the default model.
NADH4: NADH dehydrogenase  Menaquinone 7  no proton | H+ + Menaquinone 7 + NADH => Menaquinol 7 + NAD+ | cytosol | - | LLMG_RS08720 or LLMG_RS08715 | - Closed in the default model.
LTAS_LLA: Lipoteichoic acid synthase LPL specific | 0.01 Diglucosyl 1 2 diacylglycerol + 0.16 Phospatidylglycerol Lactis specific => 0.16 1 2 diacylglycerol lactis specific + 0.01 Lipoteichoic acid n16 Lactis specific | cytosol | - | - | -
DAGK_LLA: Diacylglycerol kinase Lactis specific | 0.01 1 2 diacylglycerol lactis specific + ATP => ADP + H+ + 0.01 Phosphatidic acid Lactis specific | cytosol | - | LLMG_RS07495 | -
PAP_LLA: Phosphatidic acid phosphatase | H2O + 0.01 Phosphatidic acid Lactis specific => 0.01 1 2 diacylglycerol lactis specific + Phosphate | cytosol | - | - | -
DAGGT_LLA: 1 2 diacylglycerol 3 glucosyltransferase Lactis specific | 0.01 1 2 diacylglycerol lactis specific + 2 UDPglucose => 0.01 Diglucosyl 1 2 diacylglycerol + 2 H+ + 2 UDP | cytosol | - | LLMG_RS12135 and LLMG_RS12140 | -
UGT1_LLA: UDP glucosyltransferase monoacylglycerol | 0.01 1 2 diacylglycerol lactis specific + UDPglucose => H+ + 0.01 Monoglucosyl 1 2 diacylglycerol + UDP | cytosol | - | LLMG_RS04660 | -
UGT2_LLA: UDP glucosyltransferase diacylglycerol | 0.01 Monoglucosyl 1 2 diacylglycerol + UDPglucose => 0.01 Diglucosyl 1 2 diacylglycerol + H+ + UDP | cytosol | - | LLMG_RS04660 | -
DALTAL_LLA: D Alanine lipoteichoic acid ligase | 0.01 Lipoteichoic acid n16 Lactis specific + 6 D-Alanine + 6 ATP => 0.01 Lipoteichoic acid n16 with 038 ala substitutions + 6 ADP + 6 Phosphate | cytosol | - | LLMG_RS06160 and LLMG_RS06165 and LLMG_RS06170 and LLMG_RS06175 | -
GALTAL: Galactose lipoteichoic acid ligase | 0.01 Lipoteichoic acid n16 with 038 ala substitutions + 9.8 UDPgalactose => 0.01 Lipoteichoic acid n16 with 0 38 ala and 062 gal + 9.8 H+ + 9.8 UDP | cytosol | - | - | -
TDMAT6: Tetradecanoyl acyl carrier proteinmalonyl CoA C acyltransferase | Trans Tetradec 2 enoyl acyl carrier protein + H+ + NADH => NAD+ + Tetradecanoyl acyl carrier protein | cytosol | - | LLMG_RS02820 | -
HARAAT: N hydroxyarylamine O acetyltransferase | Acetyl-CoA + N Hydroxyarylamine => N Acetoxyarylamine + CoA | cytosol | - | LLMG_RS02545 | -
HSERTA: Homoserine O trans acetylase | Acetyl-CoA + L-Homoserine <=> O Acetyl L homoserine + CoA | cytosol | 2.3.1.31 | LLMG_RS10960 | -
MALTATr: Maltose O-acetyltransferase | Acetyl-CoA + Maltose => Acetyl-maltose + CoA | cytosol | 2.3.1.79 | LLMG_RS03835 or LLMG_RS08595 | -
SPMDAT1: Spermidine acetyltransferase | Acetyl-CoA + Spermidine => N1-Acetylspermidine + CoA + H+ | cytosol | 2.3.1.57 | LLMG_RS04495 | -
SPMDAT2: Spermidine acetyltransferase (N8) | Acetyl-CoA + Spermidine => CoA + H+ + N8-Acetylspermidine | cytosol | 2.6.1.29, 2.3.1.57 | LLMG_RS04495 | -